Reaction: NADH (MNXM10) + 2-bromomaleylacetate (MNXM6695) = Maleylacetate (MNXM1363850) + bromide (MNXM740736) + NAD(+) (MNXM8)
Mass and charge balanced.

The same reaction in each source database:
- ModelSEED: NADH + 2-Bromomaleylacetate = NAD + HBr + Maleylacetate

Names: 2-maleylacetate:NAD+ oxidoreductase; R07781; maleylacetate reductase
EC numbers: 1.3.1.32 (maleylacetate reductase)
Source identifiers: ModelSEED rxn07595
MetaNetX MNXR196024
